20-alpha-Dihydroprogesterone
organism not stated, Comparative Toxicogenomics Database, MeSH D004092

Interactions in context:
- AKR1C1 protein results in increased chemical synthesis of 20-alpha-Dihydroprogesterone (PMID 16962702)
